Gene list: GLYCOSYLTRANSFERASE_GENE_FAMILIES_GLYCOSYLTRANSFERASE-_FAMILY_4
Species: Arabidopsis thaliana
Database: PlantGSEA
Description: Glycosyltransferase Gene Families ,Glycosyltransferase- Family 4
Collection: TAIR Gene Family

Genes (19):
- AT1G75420 (UDP-Glycosyltransferase superfamily protein)
- SUS3 (sucrose synthase 3)
- AT1G52420 (UDP-Glycosyltransferase superfamily protein)
- DGD1 (UDP-Glycosyltransferase superfamily protein)
- AT1G73160 (UDP-Glycosyltransferase superfamily protein)
- AT3G10630 (UDP-Glycosyltransferase superfamily protein)
- AT1G19710 (UDP-Glycosyltransferase superfamily protein)
- SPS1F (sucrose phosphate synthase 1F)
- ATSPS4F (Sucrose-phosphate synthase family protein)
- AT5G37200 (RING/U-box superfamily protein)
- AT1G78800 (UDP-Glycosyltransferase superfamily protein)
- SETH2 (UDP-Glycosyltransferase superfamily protein)
- SUS2
- DGD2 (digalactosyl diacylglycerol deficient 2)
- AT3G15940 (UDP-Glycosyltransferase superfamily protein)
- AT4G19460 (UDP-Glycosyltransferase superfamily protein)
- SQD2 (sulfoquinovosyldiacylglycerol 2)
- SPS3F (sucrose phosphate synthase 3F)
- SUS4 (sucrose synthase 4)
